# PECR, peroxisomal trans-2-enoyl-CoA reductase (Macaca mulatta)

Lipid-related gene in the LIPID MAPS Proteome Database (LMP014512). Gene ID 695174. UniProt F7DTT0.

Alternate names: peroxisomal trans-2-enoyl-CoA reductase;
Map Location: chromosome:12
KEGG pathways: Biosynthesis of unsaturated fatty acids; Fatty acid metabolism; Metabolic pathways; Peroxisome
GO function: trans-2-enoyl-CoA reductase (NADPH) activity (IEA)
GO process: phytol metabolic process (IEA)
GO component: mitochondrion (IEA); peroxisome (IEA)
Domains: Glucose/ribitol dehydrogenase; NAD(P)-binding domain; Short-chain dehydrogenase/reductase SDR